MEX3A: innate immunity interactions
Curated in InnateDB. Organism: Homo sapiens.

B2M interacts with MEX3A (physical association; B2M rna). anti tag coimmunoprecipitation, epithelial cell, kidney cell line, PMID 17267406
CDX2 interacts with MEX3A (physical association; CDX2 rna). anti tag coimmunoprecipitation, epithelial cell, kidney cell line, PMID 17267406
GAPDH interacts with MEX3A (physical association; GAPDH rna). anti tag coimmunoprecipitation, epithelial cell, kidney cell line, PMID 17267406